Organism: Homo sapiens
Modification: phosphorylation

Substrates and sites (the sources may list a subunit or partner of the modifying enzyme):
- PDK1: Thr338 [PhosphoSite, REACH, RLIMS-P, SIGNOR; PMID 26942675, 27105392, 30283496, 31578148, 31911580]
- [this protein]: Tyr324 [PhosphoSite, REACH, SIGNOR; PMID 34337858, 31492635]

Enzyme: PGK1
Protein name: Phosphoglycerate kinase 1